SMAD4 contributes to chondrocyte and osteocyte development
SMAD4 contributes to chondrocyte and osteocyte development. Katayoon Pakravan, et al. J Cell Mol Med. 2022 Jan;26(1):1-15. PMC8742202, F5

The schematic representation of the Wnt/β‐catenin pathway in skeletal development. Upon ligation Wnts to their specific receptors that contain the frizzled proteins (FZD4) and LRP5/6, the cytoplasmic protein dishevelled is promoted to induce the inhibition of GSK3β. Then, as a transcription factor, β‐catenin binds to the TCF/LEF transcription factors and leads to the transcription of downstream target genes. Competitive recruitment of β‐catenin by SMAD4 controls the balance between proliferation and matrix synthesis of osteoblasts. SMAD4 lacking can put the availability of β‐catenin on increase to transactivate Tcf/Lef, hence enhancing ‘proliferation’ in response to canonical Wnt signalling. The figure is redrawn from Ref. []

Candidate Homo sapiens genes, from OCR of the figure and alias matching: PTH1R, PTHLH, SMAD4, RUNX2, CTNNB1, IHH, LRP6, LRP5, SOX9, FZD4, SMAD1
